Automatic matches of the figure's words to Homo sapiens gene names (unchecked): PROK1, PROKR1, RCAN3, RCAN2, RCAN1

Caption: Schematic representation of Prokineticin (PROK1) induction of regulator of calcineurin 1 isoform 4 (RCAN1-4) and interleukin (IL-11). Activation of the PROKR1 by PROK1 results in the induction of IL-11 expression. This occurs via coupling to Gq/11 protein. This results in an intracellular increase in calcium which activates calcineurin and subsequently dephosphorylates cytoplasmic NFAT. This allows NFAT to migrate to the nucleus and bind to NFAT binding motifs in the promoter of IL-11 and induce its transcription. PROK1 also up-regulates RCAN1-4 expression which acts as a negative regulator and reduces the level of IL-11 transcription by binding to calcineurin and hence inhibiting NFAT dephosphorylation. Gq= Gq protein alpha subunit, Ca2+= intracellular ionized calcium, ERK = extracellular signal-regulated kinase, Cam = calmodulin, CnA = calcineurin catalytic subunit, CnB = calcineurin regulatory subunit and NFAT = nuclear factor of activated T-cells.
Paper: Prokineticin-1 (PROK1) modulates interleukin (IL)-11 expression via prokineticin receptor 1 (PROKR1) and the calcineurin/NFAT signalling pathway. Ian H. Cook, et al. Mol Hum Reprod. 2010 Mar;16(3):158-169. PMC2816169, Figure 6
Pathway figure: Prokineticin (PROK1) induction of regulator of calcineurin 1 isoform 4 (RCAN1-4) and interleukin (IL-11)
